Organism: Homo sapiens
Source: OmniPath curated transcription factor targets

Targets, with the resources that list them (4):
- MARCHF8 (membrane associated ring-CH-type finger 8): KEGG
- MLXIP (MLX interacting protein): KEGG
- NFKB1 (nuclear factor kappa B subunit 1): KEGG
- PML (PML nuclear body scaffold): KEGG

Transcription factor: ACACB (acetyl-CoA carboxylase beta)
